# COP9 signalosome variant 2
Organism: Homo sapiens
Complex Portal accession: CPX-1871
Also called: Signalosome; CSN complex; Cop9 complex

Essential regulator of the ubiquitin (Ubl) conjugation pathway by mediating the deneddylation of the cullin subunits of SCF-type E3 ligase complexes, leading to decrease the Ubl ligase activity of SCF-type complexes such as SCF, CSA or DDB2.

Gene Ontology: COP9 signalosome (GO:0008180); cytoplasm (GO:0005737); deNEDDylase activity (GO:0019784); regulation of protein neddylation (GO:2000434); nucleus (GO:0005634)

Components:
1. zinc(2+) (CHEBI:29105)
2. COPS2 (COP9 signalosome complex subunit 2, UniProt P61201)
3. GPS1 (COP9 signalosome complex subunit 1, UniProt Q13098)
4. COPS6 (COP9 signalosome complex subunit 6, UniProt Q7L5N1)
5. COPS5 (COP9 signalosome complex subunit 5, UniProt Q92905)
6. COPS8 (COP9 signalosome complex subunit 8, UniProt Q99627)
7. COPS4 (COP9 signalosome complex subunit 4, UniProt Q9BT78)
8. COPS7B (COP9 signalosome complex subunit 7b, UniProt Q9H9Q2)
9. COPS3 (COP9 signalosome complex subunit 3, UniProt Q9UNS2)

EC: 3.4.
Evidence: biological system reconstruction evidence based on paralogy evidence used in manual assertion (ECO:0005546)